A KEGG ortholog group

[Pathways]
* Neuroactive ligand-receptor interaction (map04080)
* Neuroactive ligand signaling (map04082)
* Taste transduction (map04742)

[Functional classification]
* KEGG Orthology (KO) > Brite Hierarchies > Protein families: signaling and cellular processes > G protein-coupled receptors
* G protein-coupled receptors > Rhodopsin family > Base and nucleoside > Purine / pyrimidine

The ortholog described above: P2Y purinoceptor 4
KEGG ortholog K04271
Symbol: P2RY4

[Genes in model organisms]
* Homo sapiens (human): P2RY4
* Mus musculus (house mouse): P2ry4
* Rattus norvegicus (rat): P2ry4
* Danio rerio (zebrafish): 141377546

[Cross-references]
* GO: 0045028

[References]
* Nguyen T et al. Cloning, expression, and chromosomal localization of the human uridine nucleotide receptor gene. J Biol Chem 270:30845-8 (1995) PMID:8537335
